An enzyme

## Reaction
* L-histidine = urocanate + NH3

## Reactions in KEGG
* alpha-Amino acid <=> 2,3-Ene acid + Ammonia (R06132)
* L-Histidine <=> Urocanate + Ammonia (R01168)

## Substrates
* L-histidine

## Products
* urocanate; NH3

## Pathways
* Histidine metabolism (map00340)
* Metabolic pathways (map01100)

This enzyme is histidine ammonia-lyase.
EC 4.3.1.3
Class: Lyases > Carbon-nitrogen lyases > Ammonia-lyases
Systematic name: L-histidine ammonia-lyase (urocanate-forming)
Also called: histidase; histidinase; histidine alpha-deaminase; L-histidine ammonia-lyase

## Comment
* This enzyme is a member of the aromatic amino acid lyase family, other members of which are EC 4.3.1.23 (tyrosine ammonia-lyase), EC 4.3.1.24 (phenylalanine ammonia-lyase) and EC 4.3.1.25 (phenylalanine/tyrosine ammonia-lyase). The enzyme contains the cofactor 3,5-dihydro-5-methylidene-4H-imidazol-4-one (MIO), which is common to this family [4]. This unique cofactor is formed autocatalytically by cyclization and dehydration of the three amino-acid residues alanine, serine and glycine [5]. This enzyme catalyses the first step in the degradation of histidine and the product, urocanic acid, is further metabolized to glutamate [2,3].

## Orthologs
* histidine ammonia-lyase (hutH, HAL, K01745): human HAL

## History
* EC 4.3.1.3 created 1961, modified 2008

## References
* MEHLER AH and TABOR H. Deamination of histidine to form urocanic acid in liver. J Biol Chem 201:775-84 (1953) PMID:13061415
* Watts KT et al. Discovery of a substrate selectivity switch in tyrosine ammonia-lyase, a member of the aromatic amino acid lyase family. Chem Biol 13:1317-26 (2006) PMID:17185227
* Poppe L and Retey J. Friedel-Crafts-type mechanism for the enzymatic elimination of ammonia from histidine and phenylalanine. Angew Chem Int Ed Engl 44:3668-88 (2005) PMID:15906398
* Louie GV et al. Structural determinants and modulation of substrate specificity in phenylalanine-tyrosine ammonia-lyases. Chem Biol 13:1327-38 (2006) PMID:17185228
* Schwede TF et al. Crystal structure of histidine ammonia-lyase revealing a novel polypeptide modification as the catalytic electrophile. Biochemistry 38:5355-61 (1999) PMID:10220322
